# Ceruletide
KEGG drug group DG01165

Members:
  D03442  Ceruletide (USAN/INN)
  D03443  Ceruletide diethylamine (USAN)

Comment:
  ATC code: V04CC04
